Organism: Homo sapiens

Complexes listed under this subunit:
- [this subunit] x6 [PDB; PDB:2j9l, PDB:2ja3]
- HT_DM_Cluster393: CLCN3, CLCN4, [this subunit], TMEM9B, TMEM9 [Compleat; PMID 22036573]

Subunit: CLCN5